# resorcinol 4-hydroxylase (NADH)
KEGG ortholog K20944
Symbol: tsdB
EC: 1.14.13.220

## Reactions catalysed
* Resorcinol + NADH + H+ + Oxygen <=> Benzene-1,2,4-triol + NAD+ + H2O (R11347)

## Pathways
* Benzoate degradation (map00362)
* Microbial metabolism in diverse environments (map01120)

## Functional classification
* Enzymes > 1. Oxidoreductases > 1.14  Acting on paired donors, with incorporation or reduction of molecular oxygen > 1.14.13  With NADH or NADPH as one donor, and incorporation of one atom of oxygen into the other donor > 1.14.13.220  resorcinol 4-hydroxylase (NADH)

## Cross-references
* COG: COG0654

## References
* Kasai D et al. gamma-Resorcylate catabolic-pathway genes in the soil actinomycete Rhodococcus jostii RHA1. Appl Environ Microbiol 81:7656-65 (2015) doi:10.1128/AEM.02422-15
